MNXR199940: reaction in the MetaNetX namespace

Reaction: diphosphate (MNXM11) + a D-glutamyl-[D-glutamyl-carrier protein] (MNXM1562847) + AMP (MNXM728294) = a holo-[D-glutamyl-carrier protein] (MNXM1562845) + D-glutamate (MNXM331) + ATP (MNXM3)
Mass and charge balanced.
Compounds:
- diphosphate (MNXM11; chebi:33019), HO7P2, charge -3, SMILES [H]OP(=O)([O-])OP(=O)([O-])[O-]
- a D-glutamyl-[D-glutamyl-carrier protein] (MNXM1562847; metacycM:D-glutamyl-D-glutamyl-PCP), C19H32N4O11PS*2, charge -1, SMILES [*]N[C@@H](COP(=O)([O-])OCC(C)(C)[C@@H](O)C(=O)NCCC(=O)NCCSC(=O)[C@H]([NH3+])CCC(=O)[O-])C([*])=O
- AMP (MNXM728294; chebi:456215), C10H12N5O7P, charge -2, SMILES NC1=NC=NC2=C1N=CN2[C@@H]1O[C@H](COP(=O)([O-])[O-])[C@@H](O)[C@H]1O
- a holo-[D-glutamyl-carrier protein] (MNXM1562845; metacycM:D-Glutamyl-Carrier-Proteins), C14H25N3O8PS*2, charge -1, SMILES [*]N[C@@H](COP(=O)([O-])OCC(C)(C)[C@@H](O)C(=O)NCCC(=O)NCCS)C([*])=O
- D-glutamate (MNXM331; chebi:29986), C5H8NO4, charge -1, SMILES [NH3+][C@H](CCC(=O)[O-])C(=O)[O-]
- ATP (MNXM3; chebi:30616), C10H12N5O13P3, charge -4, SMILES NC1=NC=NC2=C1N=CN2[C@@H]1O[C@H](COP(=O)([O-])OP(=O)([O-])OP(=O)([O-])[O-])[C@@H](O)[C@H]1O
EC numbers: 6.2.1.M41

The same reaction in each source database:
- MetaCyc RXN-23282: D-glutamate + a holo-[D-glutamyl-carrier protein] + ATP => a D-glutamyl-[D-glutamyl-carrier protein] + AMP + diphosphate
